Organism: Homo sapiens
Source: TRRUST v2
Content: regulatory links found by sentence-based text mining and checked by hand

Activated targets (2):
- CAT (catalase): PMID 1906159
- NAB2 (NGFI-A binding protein 2): PMID 20506119

Targets, direction not stated (1):
- SPRY1 (sprouty RTK signaling antagonist 1): PMID 21826097

Transcription factor: EGR3 (early growth response 3)
